Dual regulation of gastrointestinal tumor progression by the IFNG/STAT1 pathway and prospects for targeted therapy
Dual regulation of gastrointestinal tumor progression by the IFN-γ/STAT1 pathway and prospects for targeted therapy. Yuhao Liu, et al. Front Oncol. 2025;15(NA). PMC12404945, F3

The IFN-γ/STAT1 pathway produces antitumor effects in gastrointestinal tumors through the following mechanisms:① In tumor cells, the IFN-γ/JAK/STAT1 signaling induces CXCL9 and CXCL10 expression, promoting cytotoxicity from CD8+ T cells by the interactions between CXCL9/10 and CXCR3. ② With the IFN-γ/JAK/STAT1 signaling, CD8+ T cells upregulate NK2R expression, combining with NKA to promote cytotoxicity from CD8+ T cells. ③ Tumor cells express CCL2 that not only induces MMP13, resulting in M1 polarization of macrophages but also actives CD8+ T cell cytotoxicity, promoting antitumor effects by the IFN-γ/JAK/STAT1 signaling. ④ The IFN-γ/JAK/STAT1/IRF-7/IFITM3 pathway actives the downstream PI3K/AKT/mTOR signaling, inhibiting tumor progression by CD8+ T cell cytotoxicity. ⑤ WHSC1, induced by the IFN-γ/JAK/STAT1 signaling in tumor cells, upregulates the expression of MHC-I, promoting combination with TCR and CD8+ T cell cytotoxicity. ⑥ The upregulated expression of Prox1 and p21 and the downregulated expression of c-MYC in tumor cells both lead to the suppression of tumor cell proliferation. ⑦ The upregulated expression of IFIT2 and IRF-1/pro-caspase-1 leads to tumor cell death. STAT1 directly inhibits survivin, leading to tumor cell apoptosis

Automatic matches of the figure's words to Homo sapiens gene names (unchecked): CXCR3, MMP13, IFNG, CCL2, CXCL9, CXCL10, IFITM3, MTOR, IFIT2, STAT1, PROX1
